Estradiol
Micropogonias undulatus, Comparative Toxicogenomics Database, MeSH D004958

Estradiol binds to protein:
- ESR1, ESR2A, ESR2B (PMID 15001543)
